MNXR120630: reaction in the MetaNetX namespace

Reaction: 2-carboxy-1,4-naphthoquinone + a reduced two electron carrier = 1,4-dihydroxy-2-naphthoate + Acceptor
Not balanced or not checked.

The same reaction in each source database:
- MetaCyc RXN-17066: 1,4-dihydroxy-2-naphthoate + an oxidized electron carrier => 2-carboxy-1,4-naphthoquinone + a reduced two electron carrier
- ModelSEED rxn42688: 1-4-Dihydroxy-2-naphthoate + Acceptor = Donor-H2 + 1,4-diketo-2-naphthoate
